Organism: Acinetobacter baumannii (strain AYE)

Sub-pathway: N-formimidoyl-L-glutamate from L-histidine
Step 2 of 3: Urocanate hydratase, gene hutU (ABAYE0075), UniProt B0V9X6, EC 4.2.1.49
  4-imidazolone-5-propanoate = trans-urocanate + H2O [RHEA:13101]
  Cofactors: NAD(+)
  Location: Cytoplasm
  Function: Catalyzes the conversion of urocanate to 4-imidazolone-5-propionate.
  Evidence for the pathway: by sequence model

Pathway: L-histidine degradation into L-glutamate (amino-acid degradation) in Acinetobacter baumannii (strain AYE).
